N-isopropyl-1,2-diphenylethylamine
Homo sapiens, Comparative Toxicogenomics Database, MeSH C000598691

Interactions in context:
- CYP1A2 protein results in decreased alkylation of N-isopropyl-1,2-diphenylethylamine (PMID 26276083)
- CYP2B6 protein results in decreased alkylation of N-isopropyl-1,2-diphenylethylamine (PMID 26276083)
- CYP2C19 protein results in decreased alkylation of N-isopropyl-1,2-diphenylethylamine (PMID 26276083)
- CYP3A4 protein results in decreased alkylation of N-isopropyl-1,2-diphenylethylamine (PMID 26276083)
